# DCC-interacting protein 13 beta
KEGG ortholog K20132
Symbol: APPL2, DIP13B

Functional classification
  KEGG Orthology (KO) > Brite Hierarchies > Protein families: genetic information processing > Membrane trafficking
  Membrane trafficking > Endocytosis > Rab GTPases and associated proteins > Rab associated proteins

Genes in model organisms
  Homo sapiens (human): APPL2
  Mus musculus (house mouse): Appl2
  Rattus norvegicus (rat): Appl2
  Danio rerio (zebrafish): appl2

References
  Miaczynska M et al. APPL proteins link Rab5 to nuclear signal transduction via an endosomal compartment. Cell 116:445-56 (2004) doi:10.1016/S0092-8674(04)00117-5
